One subsystem of Human-GEM, a genome-scale metabolic model of Homo sapiens: 73 reactions and 49 genes.

reaction | equation | compartment | EC | gene rule | PMID
L-phenylalanine carboxy-lyase (phenylethylamine-forming) | H+ + phenylalanine -> CO2 + phenethylamine | cytosol | 4.1.1.28 | DDC | -
Phenethylamine:oxygen oxidoreductase (deaminating) | H2O + O2 + phenethylamine -> H+ + H2O2 + NH3 + phenylacetaldehyde | cytosol | 1.4.3.4, 1.4.3.21 | AOC1 or MAOB or AOC3 or AOC2 or MAOA | -
Phenylacetaldehyde:NAD+ oxidoreductase | H2O + NAD+ + phenylacetaldehyde -> 2 H+ + NADH + phenylacetate | cytosol | 1.2.1.5, 1.2.1.39 | ALDH3B1 or ALDH3A1 or ALDH3B2 | 15230339
Aldehyde:NADP+ oxidoreductase | 2 H+ + NADPH + phenylacetate <-> H2O + NADP+ + phenylacetaldehyde | cytosol | 1.2.1.5 | ALDH3B1 or ALDH3A1 or ALDH3B2 | 17379813, 18621017
Formation of Tyraminium | H+ + NADPH + O2 + phenethylamine -> H2O + NADP+ + tyramine | cytosol | - | - | 23683503
aryl sulfotransferase (tyramine) | PAPS + tyramine -> H+ + PAP + tyramine-O-sulfate | cytosol | 2.8.2.1 | SULT1A1 or SULT1A2 or SULT1A4 or SULT1A3 | -
Formation of Dopamine | H+ + NADPH + O2 + tyramine -> dopamine + H2O + NADP+ | cytosol | - | - | 23683503
aryl sulfotransferase (dopamine) | dopamine + PAPS -> dopamine-3-O-sulfate + H+ + PAP | cytosol | 2.8.2.1 | SULT1A1 or SULT1A2 or SULT1A4 or SULT1A3 | -
Dopamine 4-O-Sulfotransferase | dopamine + PAPS -> H+ + PAP + Dopamine 4-O-Sulphate | cytosol | 2.8.2.1 | SULT1A1 or SULT1A3 | 23683503
Dopamine 4-O-Glucuronidation | dopamine + UDP-glucuronate -> H+ + UDP + Dopamine-4-O-Glucuronide | cytosol | 2.4.1.17 | - | 19116261
Dopamine 3-O-Glucuronidation | dopamine + UDP-glucuronate -> H+ + UDP + Dopamine-3-O-Glucuronide | cytosol | 2.4.1.17 | - | 23683503
Tyrosinase: Dopamine Oxidation | 2 dopamine + O2 -> 2 dopamine-O-quinone + 2 H2O | cytosol | 1.14.18.1 | TYR | 10563835
Dopamine-O-Quinone Oxidase | dopamine-O-quinone + H2O2 -> H2O + 6-Hydroxydopamine-Quinone | cytosol | - | - | 10563835
Dopamine-O-Quinone Cysteine Addition | cysteine + dopamine-O-quinone -> 5-S-Cysteinyldopamine | cytosol | - | - | 14985818, 9952424
Phenylacetaldehyde:NAD+ oxidoreductase | H2O + NAD+ + phenylacetaldehyde -> 2 H+ + NADH + phenylacetate | mitochondria | 1.2.1.5, 1.2.1.39 | ALDH3B1 or ALDH3A1 or ALDH3B2 | 15230339
Aldehyde:NADP+ oxidoreductase | H2O + NADP+ + phenylacetaldehyde -> 2 H+ + NADPH + phenylacetate | mitochondria | 1.2.1.5 | ALDH3B1 or ALDH3A1 or ALDH3B2 | 17379813, 18621017
NADPH:oxygen oxidoreductase | H+ + NADPH + O2 -> H2O2 + NADP+ | cytosol | 1.11.1.-, 1.6.3.1 | DUOX1 or DUOX2 | -
sulfotransferase (noradrenaline) | noradrenaline + PAPS -> H+ + norepinephrine sulfate + PAP | cytosol | 2.8.2.1 | SULT1A3 | -
methylamine:oxygen oxidoreductase (deaminating) (copper-containing) | H2O + methylamine + O2 -> formaldehyde + H+ + H2O2 + NH3 | cytosol | 1.4.3.21, 1.4.3.22 | AOC1 or AOC3 or AOC2 | 11136547, 14715500, 9131641
S-(hydroxymethyl)glutathione formaldehyde-lyase (glutathione-forming) | formaldehyde + GSH <-> hydroxymethylglutathione | cytosol | 4.4.1.22 | - | -
alcohol dehydrogenase (formaldehyde) | formaldehyde + GSH + NAD+ <-> formylglutathione + H+ + NADH | cytosol | 1.1.1.1 | ADHFE1 or ADH6 or ADH1A or ADH7 or ADH5 or ADH1C | -
aryl sulfotransferase (triiodothyronine) | PAPS + triiodothyronine -> 3,5,3-triiodothyronine-4-sulfate + H+ + PAP | cytosol | 2.8.2.1 | SULT1A1 or SULT1A2 or SULT1A4 or SULT1A3 | -
L-tyrosine,tetrahydrobiopterin:oxygen oxidoreductase(3-hydroxylating) | O2 + tetrahydrobiopterin + tyrosine -> 4alpha-hydroxytetrahydrobiopterin + L-dopa | cytosol | 1.14.16.2 | TH | -
3,4-dihydroxy-L-phenylalanine:oxygen oxidoreductase | 2 L-dopa + O2 -> 2 H2O + 2 L-dopaquinone | cytosol | 1.14.18.1 | TYR | -
tyrosinase (4-coumarate) | 2 4-coumarate + O2 -> 2 caffeate | cytosol | 1.14.18.1 | - | -
Tyrosinase | 5,6-dihydroxyindole-2-carboxylate -> Melanin | cytosol | 1.14.18.- | TYRP1 | 9434945
Steryl-Sulfatase | 3,3-diiodo-L-thyronine-4-O-sulfate + H2O <-> 3,3-diiodo-L-thyronine + H+ + sulfate | Golgi apparatus | 3.1.6.2 | STS | 11861502, 2765556, 3988241, 7263841, 8767510
Steryl-Sulfatase | 3,5-diiodo-L-thyronine-4-O-sulfate + H2O <-> 3,5-diiodo-L-thyronine + H+ + sulfate | Golgi apparatus | 3.1.6.2 | STS | 11861502, 2765556, 3988241, 7263841, 8767510
Steryl-Sulfatase | 3-monoiodo-L-thyronine-4-O-sulfate + H2O <-> 3-monoiodo-L-thyronine + H+ + sulfate | Golgi apparatus | 3.1.6.2 | STS | 11861502, 2765556, 3988241, 7263841, 8767510
Steryl-Sulfatase | 3,3-diiodo-L-thyronine-4-O-sulfate + H2O <-> 3,3-diiodo-L-thyronine + H+ + sulfate | endoplasmic reticulum | 3.1.6.2 | STS | 11861502, 2765556, 3988241, 7263841, 8767510
Steryl-Sulfatase | 3,5-diiodo-L-thyronine-4-O-sulfate + H2O <-> 3,5-diiodo-L-thyronine + H+ + sulfate | endoplasmic reticulum | 3.1.6.2 | STS | 11861502, 2765556, 3988241, 7263841, 8767510
Steryl-Sulfatase | 3-monoiodo-L-thyronine-4-O-sulfate + H2O <-> 3-monoiodo-L-thyronine + H+ + sulfate | endoplasmic reticulum | 3.1.6.2 | STS | 11861502, 2765556, 3988241, 7263841, 8767510
Glucuronosyltransferase | UDP-glucuronate + 3,5,3,5-Tetraiodothyroacetate -> H+ + UDP + 3,5,3,5-Tetraiodothyroacetate-Beta-D-Glucuronoside | cytosol | 2.4.1.17 | UGT1A1 | 3090812, 7364927, 8070342, 9633995
Glucuronosyltransferase | UDP-glucuronate + 3,5,3,5-Tetraiodothyroacetate -> H+ + UDP + 3,5,3,5-Tetraiodothyroacetate-Beta-D-Glucuronoside | endoplasmic reticulum | 2.4.1.17 | UGT2B10 or UGT2B28 or UGT2B4 or UGT1A6 or UGT2B7 or UGT2B15 or UGT2B17 or UGT2B11 or UGT1A5 or UGT1A9 or UGT1A1 or UGT1A10 or UGT1A3 or UGT1A7 or UGT1A4 | 3090812, 7364927, 8070342, 9633995
Glucuronosyltransferase | UDP-glucuronate + 3,3,5-Triiodothyroacetate -> H+ + UDP + 3,3,5-Triiodothyroacetate-Beta-D-Glucuronoside | cytosol | 2.4.1.17 | UGT1A1 | 2229315, 8070342, 9633995
Glucuronosyltransferase | UDP-glucuronate + 3,3,5-Triiodothyroacetate -> H+ + UDP + 3,3,5-Triiodothyroacetate-Beta-D-Glucuronoside | endoplasmic reticulum | 2.4.1.17 | UGT2B10 or UGT2B28 or UGT2B4 or UGT1A6 or UGT2B7 or UGT2B15 or UGT2B17 or UGT2B11 or UGT1A5 or UGT1A9 or UGT1A1 or UGT1A10 or UGT1A3 or UGT1A7 or UGT1A4 | 2229315, 8070342, 9633995
Glucuronosyltransferase | UDP-glucuronate + 3,5,3-Triiodothyroacetate -> H+ + UDP + 3,5,3-Triiodothyroacetate-Beta-D-Glucuronoside | cytosol | 2.4.1.17 | UGT1A1 | 2229315, 8070342, 9633995
Glucuronosyltransferase | UDP-glucuronate + 3,5,3-Triiodothyroacetate -> H+ + UDP + 3,5,3-Triiodothyroacetate-Beta-D-Glucuronoside | endoplasmic reticulum | 2.4.1.17 | UGT2B10 or UGT2B28 or UGT2B4 or UGT1A6 or UGT2B7 or UGT2B15 or UGT2B17 or UGT2B11 or UGT1A5 or UGT1A9 or UGT1A1 or UGT1A10 or UGT1A3 or UGT1A7 or UGT1A4 | 2229315, 8070342, 9633995
Glucuronosyltransferase | UDP-glucuronate + 3,5-Diiodothyroacetate -> H+ + UDP + 3,5-Diiodothyroacetate-Beta-D-Glucuronoside | cytosol | 2.4.1.17 | UGT1A1 | 2627761, 7410532, 8070342, 9633995
Glucuronosyltransferase | UDP-glucuronate + 3,5-Diiodothyroacetate -> H+ + UDP + 3,5-Diiodothyroacetate-Beta-D-Glucuronoside | endoplasmic reticulum | 2.4.1.17 | UGT2B10 or UGT2B28 or UGT2B4 or UGT1A6 or UGT2B7 or UGT2B15 or UGT2B17 or UGT2B11 or UGT1A5 or UGT1A9 or UGT1A1 or UGT1A10 or UGT1A3 or UGT1A7 or UGT1A4 | 2627761, 7410532, 8070342, 9633995
Glutathione Transferase | GSH + L-dopaquinone <-> 5-S-glutathionyl-L-dopa | peroxisome | 2.5.1.18 | GSTK1 | 10903891
Glutathione Transferase | adrenochrome + GSH <-> 5-S-glutathionyl-adrenochrome hydroquinone | peroxisome | 2.5.1.18 | GSTK1 | 9038184, 9164836
Glutathione Transferase | GSH + noradrenochrome <-> 5-S-glutathionyl-noradrenochrome hydroquinone | peroxisome | 2.5.1.18 | GSTK1 | 9038184, 9164836
Glutathione Transferase | GSH + L-dopachrome <-> 5-S-glutathionyl-dopachrome hydroquinone | peroxisome | 2.5.1.18 | GSTK1 | 10903891
Peroxidase | dopamine + H2O2 -> dopamine-O-quinone + 2 H2O | lysosome | 1.11.1.7 | MPO | 9164836
Peroxidase | dopamine + H2O2 -> dopamine-O-quinone + 2 H2O | peroxisome | 1.11.1.7 | - | 9164836
Glutathione Transferase | dopamine-O-quinone + GSH <-> 5-S-glutathionyl-dopamine | peroxisome | 2.5.1.18 | GSTK1 | 10903891, 9164836
Tyrosinase | hordenine + O2 -> H2O + N,N-dimethyldopaminequinone | Golgi apparatus | 1.14.18.1 | TYR | 10620346
Tyrosinase | hordenine + O2 -> H2O + N,N-dimethyldopaminequinone | lysosome | 1.14.18.1 | TYR | 10620346
noradrenaline to noradrenochrome conversion | noradrenaline -> 5 H+ + noradrenochrome | endoplasmic reticulum | - | - | -
Acetylation of Tyrosine | acetyl-CoA + tyrosine -> CoA + H+ + N-Acetyl-Tyrosine | mitochondria | 2.3.1.1 | - | 7705801, 2507878, 11005799
Alternative Route for Formation of Succinylacetone, from Fumarylacetoacetate | fumarylacetoacetate + H+ + NADH -> NAD+ + Succinyl-Acetoacetate | cytosol | - | - | 270706, 8790725, 12052898, 16448836, 7246125, 8776026
Alternative Route for Formation of Succinylacetone, from Succinyl-Acetoacetate | H+ + Succinyl-Acetoacetate -> CO2 + Succinylacetone | cytosol | - | - | 270706, 8790725, 12052898, 16448836, 7246125, 8776026
Alternative Route for Formation of Succinylacetone, from Maleylacetoacetate | 4-maleylacetoacetate + H+ + NADH -> NAD+ + Succinyl-Acetoacetate | cytosol | - | - | 270706, 8790725, 12052898, 16448836, 7246125, 8776026
Formation of vanilpyruvic acid from Vanilalanine | 3-O-methyldopa + AKG <-> glutamate + vanilpyruvic acid | cytosol | 2.6.1.2 | GPT2 or GPT | -
Formation of Vanil-Lactate | H+ + NADH + vanilpyruvic acid <-> NAD+ + Vanil-Lactate | cytosol | - | - | -
Acetylation of 3-Methoxy-Tyrosine | 3-O-methyldopa + acetyl-CoA -> CoA + H+ + N-Acetylvanilalanine | mitochondria | - | - | -
3, 4-Dihydroxyphenylethanol:NADP+ Reductase | 3,4-dihydroxyphenylacetaldehyde + H+ + NADPH -> NADP+ + 3,4-Dihydroxyphenylethanol | cytosol | 1.1.1.2 | AKR1A1 | 10797558
Gamma-Glutamyltransferase | 5-S-glutathionyl-L-dopa + H2O <-> glutamate + 5-S-Cysteinylglycine Dopa | extracellular | 2.3.2.2 | GGT5 | 9195564
Cysteinylglycine Dipeptidase | H2O + 5-S-Cysteinylglycine Dopa -> 5-S-cysteinyldopa + glycine | extracellular | - | - | 9195564
iodide:hydrogen-peroxide oxidoreductase | 2 H+ + H2O2 + 2 iodide -> 2 H2O + iodine | cytosol | 1.11.1.8 | TPO | -
thyroid peroxidase (iodine) | iodine + tyrosine -> 3-iodo-L-tyrosine + H+ + iodide | cytosol | 1.11.1.8 | TPO | -
thyroid peroxidase (3-iodo-L-tyrosine) | 3-iodo-L-tyrosine + iodine -> 3,5-diiodo-L-tyrosine + H+ + iodide | cytosol | 1.11.1.8 | TPO | -
tyrosinase (2-carboxy-2,3-dihydro-5,6-dihydroxyindole) | 2 2-carboxy-2,3-dihydro-5,6-dihydroxyindole + O2 -> 2 H2O + 2 L-dopachrome | cytosol | 1.14.18.1 | TYR | -
L-dopachrome reduction | H+ + L-dopachrome + NADH <-> 2-carboxy-2,3-dihydro-5,6-dihydroxyindole + NAD+ | cytosol | - | - | 11744399
L-Dopachrome Decarboxylation | H+ + L-dopachrome -> CO2 + 5,6-dihydroxyindole | cytosol | - | - | 23683503
Tyrosinase: 5, 6-Dihydroxyindole Oxygen Oxidoreductase | 2 5,6-dihydroxyindole + O2 -> 2 H2O + 2 indole-5,6-quinone | cytosol | 1.14.18.1 | TYR | 24548101
5,6-dihydroxyindole-2-carboxylate to eumelanin conversion | 5,6-dihydroxyindole-2-carboxylate + O2 + indole-5,6-quinone -> H2O + eumelanin | cytosol | - | - | -
Leukoaminochrome Autoxidation | leukoaminochrome + O2 -> H2O2 + 2,3-Dihydro-1H-Indole-5,6-Dione | cytosol | - | - | 22966478
Dt-Diaphorase: NADP Quinone Oxireductase | H+ + 2,3-Dihydro-1H-Indole-5,6-Dione + NADPH -> leukoaminochrome + NADP+ | cytosol | 1.6.5.2 | NQO1 | 22966478
Dt-Diaphorase: NAD Quinone Oxireductase | H+ + 2,3-Dihydro-1H-Indole-5,6-Dione + NADH -> leukoaminochrome + NAD+ | cytosol | 1.6.5.2 | NQO1 | 22966478
aminochrome tautomerisation to 5,6-dihydroxyindole | 2,3-Dihydro-1H-Indole-5,6-Dione -> 5,6-dihydroxyindole | cytosol | - | - | 17395592
2, 3-Dihydro-1H-Indole-5, 6-Dione Glutathione Conjugation | GSH + 2,3-Dihydro-1H-Indole-5,6-Dione <-> 4-S-glutathionyl-5,6-dihydroxyindoline | cytosol | 2.5.1.18 | GSTM2 | 24548101

Subsystem: Tyrosine metabolism